Type: small molecule
Organism: Homo sapiens

Targets:
1. [this small molecule] up-regulates Cell_killing (phenotype) (indirect). PMID 9922160

Regulator: thiocyanate
Identifier: CHEBI:18022